Organism: Homo sapiens
Source: HTRIdb
Content: experimentally verified transcription factor binding to human genes, grouped by technique and paper

Chromatin Immunoprecipitation, PMID 19340300 (1):
CDKN2A

Transcription factor: HOXD8 (homeobox D8)
